Relations between molecules in a Homo sapiens pathway from HumanCyc.
These relations were computed from reaction records, so a cited paper may support only one of the underlying steps.

ALDOA catalyses a step that precedes the step catalysed by ALDOB [PMID 2469152, 2649152]; ALDOC [PMID 2649152, 4982047]; GAPDHS [PMID 183598, 2649152, 2793178, 3170585, 3355497, 6696436 and 6 more]; GAPDH [PMID 183598, 2649152, 2793178, 3170585, 3355497, 6696436 and 5 more]; TPI1 [PMID 999838, 2649152, 3355497, 6434534, 6696436, 7717389 and 2 more].
ALDOB catalyses a step that precedes the step catalysed by ALDOA [PMID 2649152]; ALDOC [PMID 2649152, 2996495, 4982047, 6284103, 6298387, 6765112 and 1 more]; GAPDHS [PMID 183598, 2469152, 2793178, 3170585, 3355497, 6696436 and 8 more]; GAPDH [PMID 183598, 2469152, 2793178, 3170585, 3355497, 6696436 and 7 more]; TPI1 [PMID 999838, 2469152, 2649152, 3355497, 6434534, 6696436 and 3 more].
ALDOC catalyses a step that precedes the step catalysed by ALDOA [PMID 2649152, 4982047]; ALDOB [PMID 2469152, 2996495, 4982047, 6284103, 6298387, 6765112 and 1 more]; GAPDHS [PMID 183598, 2793178, 3170585, 3355497, 4982047, 6696436 and 8 more]; GAPDH [PMID 183598, 2793178, 3170585, 3355497, 4982047, 6696436 and 7 more]; TPI1 [PMID 999838, 3355497, 4982047, 6434534, 6696436, 7717389 and 2 more].
BPGM catalyses a step that precedes the step catalysed by ENO1 [PMID 1369209, 21045285]; ENO2 [PMID 5939, 254224, 2045099, 6626557, 21045285, 28245076 and 1 more]; ENO3 [PMID 5939, 254224, 6626557, 11506403, 21045285, 28245076 and 1 more]; PGK1 [PMID 254224, 15949708, 17052986, 18463139, 21045285, 28245076 and 1 more]; PGK2 [PMID 254224, 3453121, 15949708, 17052986, 21045285, 28245076 and 1 more].
ENO1 catalyses a step that precedes the step catalysed by BPGM [PMID 1369209, 21045285]; PGAM1, PGAM2 [PMID 1369209, 2543188]; PKLR [PMID 1369209, 1896471, 2040271, 2462567, 3126495, 3208766 and 9 more]; PKM [PMID 1369209, 1854723, 1896471, 2040271, 2462567, 3126495 and 10 more].
ENO2 catalyses a step that precedes the step catalysed by BPGM [PMID 5939, 254224, 2045099, 6626557, 21045285, 28245076 and 1 more]; PGAM1 [PMID 5939, 254224, 2045099, 2543188, 6626557, 28245076 and 1 more]; PGAM2 [PMID 2045099, 2543188]; PKLR [PMID 5939, 1896471, 2040271, 2045099, 2462567, 3126495 and 13 more]; PKM [PMID 5939, 1854723, 1896471, 2040271, 2045099, 2462567 and 14 more].
ENO3 catalyses a step that precedes the step catalysed by BPGM [PMID 5939, 254224, 6626557, 11506403, 21045285, 28245076 and 1 more]; PGAM1 [PMID 5939, 254224, 2543188, 6626557, 11506403, 28245076 and 1 more]; PGAM2 [PMID 2543188, 11506403]; PKLR [PMID 5939, 1896471, 2040271, 2462567, 3126495, 3208766 and 12 more]; PKM [PMID 5939, 1854723, 1896471, 2040271, 2462567, 3126495 and 13 more].
GAPDH catalyses a step that precedes the step catalysed by ALDOA [PMID 2649152, 3170585]; ALDOB [PMID 2469152, 3170585, 6765112, 10714828, 12626877]; ALDOC [PMID 3170585, 4982047, 6765112, 10714828, 12626877]; BPGM [PMID 183598, 2793178, 3170585, 4555506, 5687724, 7144574 and 6 more]; PGAM1 [PMID 2543188, 3170585, 10714828, 15949708, 17052986]; PGAM2 [PMID 2543188, 3170585]; PGK1 [PMID 183598, 1278465, 2793178, 3170585, 3453121, 5009693 and 7 more]; PGK2 [PMID 183598, 1278465, 2793178, 3170585, 3453121, 5009693 and 6 more]; TPI1 [PMID 999838, 3170585].
GAPDHS catalyses a step that precedes the step catalysed by ALDOA [PMID 2649152, 21269272]; ALDOB [PMID 2469152, 6765112, 10714828, 12626877, 21269272]; ALDOC [PMID 4982047, 6765112, 10714828, 12626877, 21269272]; BPGM [PMID 183598, 2793178, 3170585, 4555506, 5687724, 7144574 and 7 more]; PGAM1 [PMID 2543188, 10714828, 15949708, 17052986, 21269272]; PGAM2 [PMID 2543188, 21269272]; PGK1 [PMID 183598, 1278465, 2793178, 3170585, 3453121, 5009693 and 8 more]; PGK2 [PMID 183598, 1278465, 2793178, 3170585, 3453121, 5009693 and 7 more]; TPI1 [PMID 999838, 21269272].
GPI catalyses a step that precedes the step catalysed by PFKL [PMID 819039, 2241164, 8530082, 19064002, 22923583]; PFKM, PFKP [PMID 819039, 2241164, 4241008, 8530082, 19064002].
PFKL catalyses a step that precedes the step catalysed by ALDOA [PMID 2649152, 2960695, 3355497, 6444721, 6451249, 6696436 and 4 more]; ALDOB [PMID 340460, 2115809, 2469152, 2923620, 2960695, 2996495 and 20 more]; ALDOC [PMID 340460, 2115809, 2923620, 2960695, 2996495, 3338458 and 20 more].
Each of PFKM, PFKP catalyses a step that precedes the step catalysed by ALDOA [PMID 2649152, 2960695, 3355497, 4241008, 6444721, 6451249 and 4 more]; ALDOB [PMID 340460, 2115809, 2469152, 2923620, 2960695, 2996495 and 20 more]; ALDOC [PMID 340460, 2115809, 2923620, 2960695, 2996495, 3338458 and 20 more].
PGAM1 catalyses a step that precedes the step catalysed by ENO1 [PMID 1369209, 2462567, 2543188, 2846554, 3208766, 3529090 and 6 more]; ENO2 [PMID 5939, 254224, 2045099, 2462567, 2543188, 2846554 and 11 more]; ENO3 [PMID 5939, 254224, 2462567, 2543188, 2846554, 3208766 and 10 more]; PGK1 [PMID 254224, 2543188, 15949708, 17052986, 18463139, 28245076 and 1 more]; PGK2 [PMID 254224, 2543188, 3453121, 15949708, 17052986, 28245076 and 1 more].
PGAM2 catalyses a step that precedes the step catalysed by ENO1 [PMID 1369209, 2462567, 2543188, 2846554, 3208766, 3529090 and 6 more]; ENO2 [PMID 2045099, 2462567, 2543188, 2846554, 3208766, 3529090 and 6 more]; ENO3 [PMID 2462567, 2543188, 2846554, 3208766, 3529090, 4413246 and 5 more]; PGK1 [PMID 2543188, 18463139]; PGK2 [PMID 2543188, 3453121].
PGK1 catalyses a step that precedes the step catalysed by BPGM [PMID 254224, 8440681, 15949708, 17052986, 18463139, 21045285 and 2 more]; GAPDHS [PMID 10714828, 18463139, 21269272]; GAPDH [PMID 3170585, 10714828, 18463139]; PGAM1 [PMID 254224, 1278465, 2543188, 2846554, 3453121, 4827367 and 10 more]; PGAM2 [PMID 1278465, 2543188, 2846554, 3453121, 4827367, 5009693 and 5 more].
PGK2 catalyses a step that precedes the step catalysed by BPGM [PMID 254224, 3453121, 8440681, 15949708, 17052986, 21045285 and 2 more]; GAPDHS [PMID 3453121, 10714828, 21269272]; GAPDH [PMID 3170585, 3453121, 10714828]; PGAM1 [PMID 254224, 1278465, 2543188, 2846554, 3453121, 4827367 and 9 more]; PGAM2 [PMID 1278465, 2543188, 2846554, 3453121, 4827367, 5009693 and 4 more].
TPI1 catalyses a step that precedes the step catalysed by ALDOA [PMID 999838, 2649152]; ALDOB [PMID 999838, 2469152]; ALDOC [PMID 999838, 4982047]; GAPDHS [PMID 999838, 21269272]; GAPDH [PMID 999838, 3170585].
beta-D-fructofuranose 1,6-bisphosphate(4-) is consumed under control of ALDOA [PMID 2649152, 3355497, 6696436, 7717389]; ALDOB [PMID 2469152, 3355497, 6696436, 7717389]; ALDOC [PMID 3355497, 4982047, 6696436, 7717389].
D-glucopyranose is consumed under control of GCK [PMID 8325892]; HK1 [PMID 1637300]; HK2 [PMID 2177945, 21177945]; HK3 [PMID 21072205]; HKDC1.
ADP(3-) is consumed under control of PKLR [PMID 1896471, 2040271, 3126495, 11960989, 15982340, 15996096 and 2 more]; PKM [PMID 1854723, 1896471, 2040271, 3126495, 11960989, 15982340 and 3 more].
3-phosphonato-D-glyceroyl phosphate(4-) is consumed under control of GAPDHS [PMID 10714828, 21269272]; GAPDH [PMID 3170585, 10714828]; PGK1 [PMID 1278465, 3453121, 5009693, 6771269, 7391027, 18463139]; PGK2 [PMID 1278465, 3453121, 5009693, 6771269, 7391027].
beta-D-fructofuranose 6-phosphate(2-) is consumed under control of GPI [PMID 819039, 7989588, 11371164, 13538944]; PFKL [PMID 2960695, 6444721, 6451249, 7825568, 8117307, 22923583]; PFKM, PFKP [PMID 2960695, 4241008, 6444721, 6451249, 7825568, 8117307].
glycerone phosphate(2-) is consumed under control of ALDOA [PMID 2649152]; ALDOB [PMID 2469152, 2996495, 6284103, 6298387, 6765112, 12626877]; ALDOC [PMID 2996495, 4982047, 6284103, 6298387, 6765112, 12626877]; TPI1 [PMID 999838].
alpha-D-glucose 6-phosphate(2-) is consumed under control of GPI [PMID 819039].
3-phosphonato-D-glycerate(3-) is consumed under control of BPGM [PMID 254224, 21045285, 28245076, 28245077]; PGAM1 [PMID 254224, 2543188, 2846554, 4827367, 8447317, 15710582 and 2 more]; PGAM2 [PMID 2543188, 2846554, 4827367, 8447317, 15710582]; PGK1 [PMID 18463139]; PGK2 [PMID 3453121].
2-phosphonato-D-glycerate(3-) is consumed under control of BPGM [PMID 254224, 21045285, 28245076, 28245077]; ENO1 [PMID 1369209, 2462567, 3208766, 3529090, 4413246, 11506403 and 1 more]; ENO2 [PMID 5939, 2045099, 2462567, 3208766, 3529090, 4413246 and 3 more]; ENO3 [PMID 5939, 2462567, 3208766, 3529090, 4413246, 6626557 and 2 more]; PGAM1 [PMID 254224, 2543188, 28245076, 28245077]; PGAM2 [PMID 2543188].
phosphonatoenolpyruvate is consumed under control of ENO1 [PMID 1369209]; ENO2 [PMID 2045099]; ENO3 [PMID 11506403]; PKLR [PMID 1896471, 2040271, 3126495, 11960989, 15982340, 15996096 and 2 more]; PKM [PMID 1854723, 1896471, 2040271, 3126495, 11960989, 15982340 and 3 more].
D-glyceraldehyde 3-phosphate(2-) is consumed under control of ALDOA [PMID 2649152]; ALDOB [PMID 2469152]; ALDOC [PMID 4982047]; GAPDHS [PMID 183598, 2793178, 3170585, 7144574, 10714828, 18910716 and 2 more]; GAPDH [PMID 183598, 2793178, 3170585, 7144574, 10714828, 18910716 and 1 more]; TPI1 [PMID 999838, 6434534, 8571957, 16511037].
beta-D-fructofuranose 1,6-bisphosphate(4-) is used to produce D-glyceraldehyde 3-phosphate(2-), glycerone phosphate(2-) [PMID 3355497, 6696436, 7717389].
D-glucopyranose is used to produce D-glucopyranose 6-phosphate.
ADP(3-) is used to produce pyruvate [PMID 1896471, 2040271, 3126495, 11960989, 15982340, 15996096 and 2 more]; ATP(4-) [PMID 18469, 40615, 177353, 211388, 211390, 1278465 and 38 more].
3-phosphonato-D-glyceroyl phosphate(4-) is used to produce ATP(4-) [PMID 1278465, 3453121, 5009693, 6771269, 7391027]; 3-phosphonato-D-glycerate(3-) [PMID 1278465, 3039264, 3453121, 5009693, 6771269, 7391027 and 3 more]; D-glyceraldehyde 3-phosphate(2-) [PMID 183598, 3170585, 7144574, 10714828].
beta-D-fructofuranose 6-phosphate(2-) is used to produce beta-D-fructofuranose 1,6-bisphosphate(4-) [PMID 2960695, 6444721, 6451249, 7825568, 8117307]; alpha-D-glucose 6-phosphate(2-) [PMID 7989588, 11371164, 13538944].
glycerone phosphate(2-) is used to produce beta-D-fructofuranose 1,6-bisphosphate(4-) [PMID 3355497, 7717389]; D-glyceraldehyde 3-phosphate(2-) [PMID 6434534, 16511037].
alpha-D-glucose 6-phosphate(2-) is used to produce beta-D-fructofuranose 6-phosphate(2-) [PMID 7989588, 11371164, 13538944].
3-phosphonato-D-glycerate(3-) is used to produce 3-phosphonato-D-glyceroyl phosphate(4-) [PMID 1278465, 5009693, 6771269, 7391027]; 2-phosphonato-D-glycerate(3-) [PMID 254224, 2846554, 4827367, 8447317, 15710582, 28245076 and 1 more].
2-phosphonato-D-glycerate(3-) is used to produce 3-phosphonato-D-glycerate(3-) [PMID 254224, 4827367, 8447317, 15710582, 28245076, 28245077]; phosphonatoenolpyruvate [PMID 2462567, 3208766, 3529090, 4413246, 11506403, 23446454].
phosphonatoenolpyruvate is used to produce ATP(4-), pyruvate [PMID 1896471, 2040271, 3126495, 11960989, 15982340, 15996096 and 2 more]; 2-phosphonato-D-glycerate(3-) [PMID 3208766, 3529090, 11506403, 23446454].
D-glyceraldehyde 3-phosphate(2-) is used to produce beta-D-fructofuranose 1,6-bisphosphate(4-) [PMID 3355497, 7717389]; 3-phosphonato-D-glyceroyl phosphate(4-) [PMID 183598, 2793178, 3170585, 7144574, 10714828, 18910716 and 1 more]; glycerone phosphate(2-) [PMID 6434534, 8571957, 16511037].
ALDOA controls production of beta-D-fructofuranose 1,6-bisphosphate(4-) [PMID 2649152]; D-glyceraldehyde 3-phosphate(2-), glycerone phosphate(2-) [PMID 2649152, 3355497, 6696436, 7717389].
ALDOB controls production of beta-D-fructofuranose 1,6-bisphosphate(4-) [PMID 2469152]; glycerone phosphate(2-) [PMID 805723, 2469152, 2649152, 2996495, 3355497, 5353106 and 11 more]; D-glyceraldehyde 3-phosphate(2-) [PMID 2469152, 3355497, 6696436, 7717389].
ALDOC controls production of beta-D-fructofuranose 1,6-bisphosphate(4-) [PMID 4982047]; glycerone phosphate(2-) [PMID 2996495, 3355497, 4982047, 6284103, 6298387, 6696436 and 3 more]; D-glyceraldehyde 3-phosphate(2-) [PMID 3355497, 4982047, 6696436, 7717389].
BPGM controls production of 3-phosphonato-D-glycerate(3-) [PMID 254224, 15949708, 17052986, 21045285, 28245076, 28245077]; 2-phosphonato-D-glycerate(3-) [PMID 254224, 21045285, 28245076, 28245077].
ENO1 controls production of 2-phosphonato-D-glycerate(3-) [PMID 1369209]; phosphonatoenolpyruvate [PMID 1369209, 2462567, 3208766, 3529090, 4413246, 11506403 and 1 more].
ENO2 controls production of 2-phosphonato-D-glycerate(3-) [PMID 5939, 2045099, 6626557]; phosphonatoenolpyruvate [PMID 2045099, 2462567, 3208766, 3529090, 4413246, 11506403 and 1 more].
ENO3 controls production of 2-phosphonato-D-glycerate(3-) [PMID 5939, 6626557, 11506403]; phosphonatoenolpyruvate [PMID 2462567, 3208766, 3529090, 4413246, 11506403, 23446454].
GAPDH controls production of 3-phosphonato-D-glyceroyl phosphate(4-) [PMID 183598, 2793178, 3170585, 7144574, 10714828, 18910716 and 1 more]; D-glyceraldehyde 3-phosphate(2-) [PMID 3170585].
GAPDHS controls production of 3-phosphonato-D-glyceroyl phosphate(4-) [PMID 183598, 2793178, 3170585, 7144574, 10714828, 18910716 and 2 more]; D-glyceraldehyde 3-phosphate(2-) [PMID 21269272].
GCK controls production of D-glucopyranose 6-phosphate [PMID 8325892].
GPI controls production of beta-D-fructofuranose 6-phosphate(2-) [PMID 819039]; alpha-D-glucose 6-phosphate(2-) [PMID 819039, 7989588, 11371164, 13538944].
HK1 controls production of D-glucopyranose 6-phosphate [PMID 1637300].
HK2 controls production of D-glucopyranose 6-phosphate [PMID 2177945, 21177945].
HK3 controls production of D-glucopyranose 6-phosphate [PMID 21072205].
HKDC1 controls production of D-glucopyranose 6-phosphate.
PFKL controls production of beta-D-fructofuranose 1,6-bisphosphate(4-) [PMID 2960695, 6444721, 6451249, 7825568, 8117307, 22923583].
Each of PFKM, PFKP controls production of beta-D-fructofuranose 1,6-bisphosphate(4-) [PMID 2960695, 4241008, 6444721, 6451249, 7825568, 8117307].
PGAM1 controls production of 3-phosphonato-D-glycerate(3-) [PMID 254224, 2543188, 15949708, 17052986, 28245076, 28245077]; 2-phosphonato-D-glycerate(3-) [PMID 254224, 2543188, 2846554, 4827367, 8447317, 15710582 and 2 more].
PGAM2 controls production of 3-phosphonato-D-glycerate(3-) [PMID 2543188]; 2-phosphonato-D-glycerate(3-) [PMID 2543188, 2846554, 4827367, 8447317, 15710582].
PGK1 controls production of 3-phosphonato-D-glyceroyl phosphate(4-) [PMID 18463139]; 3-phosphonato-D-glycerate(3-) [PMID 1278465, 3453121, 5009693, 6771269, 7391027, 18463139].
PGK2 controls production of 3-phosphonato-D-glyceroyl phosphate(4-) [PMID 3453121]; 3-phosphonato-D-glycerate(3-) [PMID 1278465, 3453121, 5009693, 6771269, 7391027].
PKLR controls production of pyruvate [PMID 1896471, 2040271, 3126495, 8967971, 10585400, 11960989 and 4 more]; ATP(4-) [PMID 1896471, 2040271, 3126495, 11960989, 15982340, 15996096 and 2 more].
PKM controls production of pyruvate [PMID 1854723, 1896471, 2040271, 3126495, 8967971, 10585400 and 5 more]; ATP(4-) [PMID 1854723, 1896471, 2040271, 3126495, 11960989, 15982340 and 3 more].
TPI1 controls production of glycerone phosphate(2-) [PMID 999838, 6434534, 8571957, 16511037]; D-glyceraldehyde 3-phosphate(2-) [PMID 999838].
hydrogenphosphate reacts with D-glyceraldehyde 3-phosphate(2-) [PMID 183598, 2793178, 3170585, 7144574, 10714828, 18910716 and 1 more].
ADP(3-) reacts with 3-phosphonato-D-glyceroyl phosphate(4-) [PMID 1278465, 3453121, 5009693, 6771269, 7391027]; phosphonatoenolpyruvate [PMID 1896471, 2040271, 3126495, 11960989, 15982340, 15996096 and 2 more].
glycerone phosphate(2-) reacts with D-glyceraldehyde 3-phosphate(2-) [PMID 3355497, 7717389].

Genes (25): ALDOA, ALDOB, ALDOC, BPGM, ENO1, ENO2, ENO3, GAPDH, GAPDHS, GCK, GPI, HK1, HK2, HK3, HKDC1, PFKL, PFKM, PFKP, PGAM1, PGAM2, PGK1, PGK2, PKLR, PKM, TPI1
Small molecules (15): 2-phosphonato-D-glycerate(3-); 3-phosphonato-D-glycerate(3-); 3-phosphonato-D-glyceroyl phosphate(4-); ADP(3-); ATP(4-); D-glucopyranose; D-glucopyranose 6-phosphate; D-glyceraldehyde 3-phosphate(2-); alpha-D-glucose 6-phosphate(2-); beta-D-fructofuranose 1,6-bisphosphate(4-); beta-D-fructofuranose 6-phosphate(2-); glycerone phosphate(2-); hydrogenphosphate; phosphonatoenolpyruvate; pyruvate

Pathway: glycolysis